Organism: Homo sapiens
Source: CellChatDB, functional category of intercellular communication

Members (244):
- ADORA3, APOA1, APOA2, APOB, APOE, APP, C1QL1, C1QL2, C1QL3, C1QL4, CADM1, CADM3, CD160, CD1D, CD200, CD209, CD274, CD276, CD34, CD40LG, CD46, CD48, CD55, CD6, CD69, CD80, CD86, CD8A, CD96, CD99, CDH1, CDH15, CDH2, CDH3, CDH4, CDH5, CEACAM1, CEACAM5, CEACAM6, CEACAM8, CLDN1, CLDN11, CLDN2, CLDN3, CLEC1B, CLEC2A, CLEC2B, CLEC2D, CLEC2L, CNTN1
- CNTN2, COL3A1, COL4A1, COL4A2, COL4A3, COL4A4, COL4A5, COL4A6, CRTAM, CSPG4, DLK1, DLL1, DLL3, DLL4, DSC1, DSC2, DSC3, EFNA1, EFNA2, EFNA3, EFNA4, EFNA5, EFNB1, EFNB2, EFNB3, ENTPD1, EPGN, ESAM, F11R, FCER2, FLRT1, FLRT2, FLRT3, GAST, GJA1, GJA3, GJA5, GJC1, GP1BA, HLA-A, HLA-B, HLA-C, HLA-DMA, HLA-DMB, HLA-DOA, HLA-DOB, HLA-DPA1, HLA-DPB1, HLA-DQA1, HLA-DQA2
- HLA-DQB1, HLA-DRA, HLA-DRB1, HLA-DRB3, HLA-DRB4, HLA-DRB5, HLA-E, HLA-F, HLA-G, ICAM1, ICAM2, ICAM5, ICOSLG, JAG1, JAG2, JAM2, JAM3, L1CAM, LAIR1, LAMA2, LCK, LPAR1, LPAR2, LPAR3, LRFN4, LRFN5, LRRC4, LRRC4B, LRRC4C, MADCAM1, MAG, MICA, MICB, MMP2, MPZ, MPZL1, NCAM1, NCAM2, NECTIN1, NECTIN2, NECTIN3, NEGR1, NFASC, NRXN1, NRXN2, NRXN3, NTN1, NTN4, OCLN, PCDHA1
- PCDHA10, PCDHA11, PCDHA12, PCDHA13, PCDHA2, PCDHA3, PCDHA4, PCDHA5, PCDHA6, PCDHA7, PCDHA8, PCDHA9, PCDHAC1, PCDHAC2, PCDHB1, PCDHB10, PCDHB11, PCDHB12, PCDHB13, PCDHB14, PCDHB15, PCDHB16, PCDHB2, PCDHB3, PCDHB4, PCDHB5, PCDHB6, PCDHB7, PCDHB8, PCDHB9, PCDHGA1, PCDHGA10, PCDHGA11, PCDHGA12, PCDHGA2, PCDHGA3, PCDHGA4, PCDHGA5, PCDHGA6, PCDHGA7, PCDHGA8, PCDHGA9, PCDHGB1, PCDHGB2, PCDHGB3, PCDHGB4, PCDHGB5, PCDHGB6, PCDHGB7, PCDHGC3
- PCDHGC4, PCDHGC5, PDCD1LG2, PECAM1, PRNP, PTPRC, PTPRM, PTPRS, PVR, RAET1E, RAET1G, RAET1L, RTN4R, SDC1, SDC2, SELE, SELL, SELPLG, SEMA4A, SEMA4C, SEMA4D, SEMA4G, SEMA5A, SEMA5B, SEMA6A, SEMA6B, SEMA6D, SEMA7A, SFTPD, SIGLEC1, SIRPG, TAX1BP3, TENM1, TENM2, TENM3, TENM4, TGM2, THY1, ULBP1, ULBP2, ULBP3, UNC5A, VCAM1, VSIR

Category: cell surface ligand